A KEGG ortholog group

Diseases:
* Neutropenic disorders (H00100)

Functional classification:
* KEGG Orthology (KO) > Brite Hierarchies > Protein families: genetic information processing > Membrane trafficking
* Membrane trafficking > Endoplasmic reticulum (ER) - Golgi transport > Others > Others

The ortholog described above: protein jagunal
KEGG ortholog K25789
Symbol: JAGN

Genes in model organisms:
* Homo sapiens (human): JAGN1
* Mus musculus (house mouse): Jagn1
* Drosophila melanogaster (fruit fly): jagn
* Caenorhabditis elegans (nematode): K05C4.2
* Arabidopsis thaliana (thale cress): AT5G51510
* Rattus norvegicus (rat): Jagn1
* Danio rerio (zebrafish): jagn1b, jagn1a
* Oryza sativa japonica (Japanese rice): 4349077

References:
* Lee S and Cooley L. Jagunal is required for reorganizing the endoplasmic reticulum during Drosophila oogenesis. J Cell Biol 176:941-52 (2007) PMID:17389229
